Organism: Homo sapiens
Source: ICELLNET v2

Ligand -> receptor pairs (+ joins subunits):
IL37 -> IL18R1+SIGIRR (PMID 20959797, 24332029, 25729923)
IL1A -> IL1R1+IL1RAP (PMID 20959797, 24332029)
IL1B -> IL1R1+IL1RAP (PMID 20959797, 24332029)
IL1A -> IL1R2+IL1RAP (PMID 20959797, 24332029)
IL1B -> IL1R2+IL1RAP (PMID 20959797, 24332029)
IL33 -> IL1RL1+IL1RAP (PMID 20959797, 24332029)
IL36A -> IL1RL2+IL1RAP (PMID 20959797, 24332029, 25673295)
IL36B -> IL1RL2+IL1RAP (PMID 20959797, 24332029, 25673295)
IL36G -> IL1RL2+IL1RAP (PMID 20959797, 24332029, 25673295)
IL18 -> IL18R1+IL18RAP (PMID 20959797, 24332029)
IL1RN -> IL1R1 (PMID 20959797, 24332029)
IL1RN -> IL1R2 (PMID 20959797, 24332029)
IL1F10 -> IL1RAPL1 (PMID 22315422, 31387327)
IL1F10 -> IL1RAPL2 (PMID 22315422, 31387327)
IL36RN -> IL1RL2 (PMID 20959797, 24332029)
IL1F10 -> IL1RL2 (PMID 22315422, 31387327)
IL1F10 -> SIGIRR (PMID 22315422, 31387327)

Ligand-side genes: IL18 (Interleukin-18); IL1A (Interleukin-1 alpha); IL1B (Interleukin-1 beta); IL1F10 (Interleukin-1 family member 10); IL1RN (Interleukin-1 receptor antagonist protein); IL33 (Interleukin-33); IL36A (Interleukin-36 alpha); IL36B (Interleukin-36 beta); IL36G (Interleukin-36 gamma); IL36RN (Interleukin-36 receptor antagonist protein); IL37 (Interleukin-37)
Receptor genes: IL18R1 (Interleukin-18 receptor 1); IL18RAP (Interleukin-18 receptor accessory protein); IL1R1 (Interleukin-1 receptor type 1); IL1R2 (Interleukin-1 receptor type 2); IL1RAP (Interleukin-1 receptor accessory protein); IL1RAPL1 (Interleukin-1 receptor accessory protein-like 1); IL1RAPL2 (X-linked interleukin-1 receptor accessory protein-like 2); IL1RL1 (Interleukin-1 receptor-like 1); IL1RL2 (Interleukin-1 receptor-like 2); SIGIRR (Single Ig IL-1-related receptor)

Signalling family: Cytokine: IL1 family